Glycan: (Gal)2 (GlcA)1 (Xyl)1 (Ser)1
KEGG glycan G00157

Properties
Mass: 632.5 (Ser)
Composition: (Gal)2 (GlcA)1 (Xyl)1 (Ser)1

Pathways
Glycosaminoglycan biosynthesis - chondroitin sulfate / dermatan sulfate (map00532)
Glycosaminoglycan biosynthesis - heparan sulfate / heparin (map00534)
Metabolic pathways (map01100)

Modules
Glycosaminoglycan biosynthesis, linkage tetrasaccharide (M00057)
Glycosaminoglycan biosynthesis, chondroitin sulfate backbone (M00058)
Glycosaminoglycan biosynthesis, heparan sulfate backbone (M00059)

Networks
Glycosaminoglycan biosynthesis (nt06029)

Comment
Same as: C04903
